WELLMER_CPPEL_AP1_OLIGONUCLEOTIDE_UP
Arabidopsis thaliana, PlantGSEA

Up-regulated carpel-expressed genes that were used to enhance the prediction of carpel-specific transcripts by ap1 in the predictions of array elements of the oligonucleotide array representing floral organ-expressed transcripts are summarized. (Table S12 PubmedID:15100403)

We have compared the gene expression profiles of inflorescences of the floral homeotic mutants apetala1, apetala2, apetala3, pistillata, and agamous with that of wild-type plants using a flower-specific cDNA microarray and a whole genome oligonucleotide array. By combining the Data sets from the individual mutant/wild type comparisons, we were able to identify a large number of genes that are, within flowers, predicted to be specifically or at least predominantly expressed in one type of floral organ. We have analyzed the expression patterns of several of these genes by in situ hybridization and found that they match the predictions that were made based on the microarray experiments. Moreover, genes with known floral organ¨Cspecific expression patterns were correctly assigned by our analysis. The vast majority of the identified transcripts are found in stamens or carpels, whereas few genes are predicted to be expressed specifically or predominantly in sepals or petals. These findings indicate that spatially limited expression of a large number of genes is part of flower development and that its extent differs significantly between the reproductive organs and the organs of the perianth.

Authors: Liming Lai and Xijin Ge
Collection: Literature

Genes (232):
SNX2b, AT3G14530, AT2G35250, AT5G62150, MCM6, AT3G56610, AT5G63350, AT1G28710, AT4G20860, AT1G56710, AT5G22970, SCPL43, AT5G23820, AT1G75890, AT5G62970, AT1G47480, PUB23, GRP5, AT2G41780, SUP, AT5G53720, SCPL9, AT3G10720, AT5G44630, AT3G46080,
CYP707A1, AT4G35720, AT4G36770, STP4, AT2G20070, SBT5.4, IRT1, IAA1, AT5G59530, AT5G11400, GH9B14, NMT1, LOG8, AT5G38130, AT5G22460, ABCA1, AT5G17820, AT5G53110, AT3G28570, AT5G36130, GH9B17, scpl41, AT2G35310, BGLU29, NAC084,
REM22, AT5G45910, AT5G25970, GRI, RAX2, AT5G67340, AT2G30090, AT1G52660, ABCB12, AT1G12890, MEB1, PUM9, AT5G58400, ABCB11, AT1G75050, SAUR15, AT2G36110, AT4G22490, LTP2, AT1G72290, AT1G72200, AT3G61840, AT1G11540, NUC-L2, IQD16,
AT2G15780, AT5G47740, ORP4C, BEE3, KCS1, AT2G47550, AT3G09950, AT2G26440, BXL3, EMS1, WR3, ZFP11, AGO5, AT3G50940, AT5G47150, GulLO4, GAUT12, AT5G38900, PCR2, ARPN, AT1G65500, WSD1, AT5G25950, AT3G59850, LAC8,
UTR2, AT3G11600, STK, JP630, AT4G15160, UGT84A3, ABCC9, AT5G02540, DIR6, AT2G23790, EDF3, AT5G18090, AT1G30795, PRN, CYP96A2, MEE3, CYP81F3, AT4G11290, TIM17-1, BG5, SHP1, UBC31, SAUR9, RHL41, AT4G26280,
CYP96A4, ALC, AT5G53710, AT5G63130, AT2G02490, PR5, CGA1, AT3G04540, KCS16, AT2G03980, AT2G34010, AT4G21630, PUM12, AT3G10780, EC1.1, AT2G17000, AT4G13261, DOF4.7, AT3G14520, AT1G33170, GA20OX2, AT2G41800, FAR8, AT4G18540, GLIP7,
AT5G39090, UNE9, AT5G49180, AT5G26220, AT4G00920, AT3G58000, AT3G43960, AT5G64870, AT4G17505, AXR3, AT1G05450, ATHSRP54A, AT3G03670, AT5G51500, ENODL12, CES, PUP4, MSRB9, AT4G00910, AT4G12870, AT3G17225, AG, CXE12, AT5G55950, AT3G16650,
BETAG4, AT3G17080, AT2G21655, AT1G14460, DELTA-VPE, MBP2, AT1G42470, LOG3, 4CL5, AT1G20790, AT1G03940, AT5G65300, cPT5, AT3G28560, OPT5, SHP2, AT2G24620, CHX15, AT5G44690, AT1G44970, AT5G22960, SK5, AT5G08090, PAP22, SVL3,
LTI65, AT1G63210, AT4G12890, AT1G68620, ADS1, AT2G34700, AT4G36430, STP12, AT3G12000, AT5G47590, AT1G72110, AT2G46150, ARL, AT2G29995, RLP46, AT2G42930, AT5G60140, AT5G57500, MEE26, PLP4, RBOH F, MYB7, CHR34, AT2G33850, AT3G46770,
ORP2A, AT3G11990, TI1, GPAT1, CYP86C1, AT5G60000, AT5G07740
